butylbenzyl phthalate
Oncorhynchus mykiss, Comparative Toxicogenomics Database, MeSH C027561

Butylbenzyl phthalate metabolite binds to protein:
- ESR1 (PMID 11162928)
